A drug

## Properties
* Formula: C55H75N17O13. (C2H4O2)2
* Exact mass: 1301.6153
* Mol weight: 1302.39

## Efficacy
* Diagnostic (pituitary function determination), Gonadotropin-releasing hormone receptor agonist

## Targets
* GNRHR

## Pathways of the targets
* Neuroactive ligand-receptor interaction (hsa04080)
* GnRH signaling pathway (hsa04912)

## Networks
* KISS1-GnRH-LH/FSH-E2 signaling (nt06323)

## Class
* Hormonal agent
* DG01494  Gonadotropin-releasing hormone receptor agonist

Name of this drug: Gonadorelin diacetate (JP19)
KEGG drug D03267

## Classification
* Anatomical Therapeutic Chemical (ATC) classification > H SYSTEMIC HORMONAL PREPARATIONS, EXCL. SEX HORMONES AND INSULINS > H01 PITUITARY AND HYPOTHALAMIC HORMONES AND ANALOGUES > H01C HYPOTHALAMIC HORMONES > H01CA Gonadotropin-releasing hormones > H01CA01 Gonadorelin
* Anatomical Therapeutic Chemical (ATC) classification > V VARIOUS > V04 DIAGNOSTIC AGENTS > V04C OTHER DIAGNOSTIC AGENTS > V04CM Tests for fertility disturbances > V04CM01 Gonadorelin
* Therapeutic category of drugs in Japan > 2  Agents affecting individual organs > 24  Hormones > 249  Miscellaneous > 2499  Others
* Therapeutic category of drugs in Japan > 7  Agents not mainly for therapeutic purpose > 72  Intracorporeal diagnostic agents > 722  Various function testing reagents > 7223  Diagnostic reagents for endocrine function
* Drug groups > Hormonal agent > DG01494  Gonadotropin-releasing hormone receptor agonist > DG00499  Gonadorelin
* Target-based classification of drugs > G Protein-coupled receptors > Rhodopsin family > Gonadotropin-releasing hormone > GNRHR
* Drugs listed in the Japanese Pharmacopoeia > Chemicals

## Comment
* Therapeutic category: 2499 7223
* ATC code: H01CA01 V04CM01
* Chemical structure group: DG00499
* Product (DG00499): D03267<JP>

## Cross-references
* PubChem: 17397420
* LigandBox: D03267
